Aqp2: innate immunity interactions
Curated in InnateDB. Organism: Mus musculus.

Aqp2 interacts with Nfat5 (transcriptional regulation; Aqp2 dna). chromatin immunoprecipitation assay, kidney cell line, PMID 17166937
Complex of 3 interactors (physical association; Aqp2 dna). chromatin immunoprecipitation assay, kidney cell line, PMID 17166937